# Abca1
Organism: Mus musculus
Protein name: Phospholipid-transporting ATPase ABCA1

Ligands in cell-cell communication lists:
Pltp (Phospholipid transfer protein): listed by Baccin 2020, Cain 2020, CellTalkDB, ConnectomeDB2025, LIANA mouse consensus, OmniPath ligrecextra, Skelly 2018; inferred from the human pair; secreted ligand; curators' verdict: incorrect; PMID 29565987, 14559902
Apoa1 (Apolipoprotein A-I): listed by CellChatDB v2, CellTalkDB, ConnectomeDB2025, LIANA mouse consensus, NicheNet v1; ApoA signalling; cell-cell contact; inferred from the human pair; predicted; PMID 20064972, 27100352, 12084722, 12511593, 22271762, 30458687
Lin7c (Protein lin-7 homolog C): listed by Cain 2020, CellTalkDB, LIANA mouse consensus, OmniPath ligrecextra, Skelly 2018; PMID 16192275
Rims2 (Regulating synaptic membrane exocytosis protein 2): listed by Baccin 2020, Cain 2020, LIANA mouse consensus, Skelly 2018; other ligand; curators' verdict: not expressed; PMID 16192289
Shank1 (SH3 and multiple ankyrin repeat domains protein 1): listed by Baccin 2020, Cain 2020, OmniPath ligrecextra, Skelly 2018; membrane ligand; curators' verdict: not expressed; PMID 16192279
Apoe (Apolipoprotein E): listed by CellTalkDB, ConnectomeDB2025, LIANA mouse consensus; inferred from the human pair; PMID 27922847, 14754908, 24814386
Calm1 (Calmodulin-1): listed by Cain 2020, OmniPath ligrecextra
25-Hydroxycholesterol: listed by MEBOCOST; metabolite transporter; PMID 16611739
Calm2 (Calmodulin-2): listed by Cain 2020
Calm3 (Calmodulin-3): listed by Cain 2020
Fadd (FAS-associated death domain protein): listed by LIANA mouse consensus
Megf10 (Multiple epidermal growth factor-like domains protein 10): listed by LIANA mouse consensus